PPP2R2A
Type: protein
Organism: Homo sapiens
Identifier: P63151
Protein name: Serine/threonine-protein phosphatase 2A 55 kDa regulatory subunit B alpha isoform

Curated causal relations that act on it:
- TGFB1 (Transforming growth factor beta-1 proprotein) up-regulates the activity of PPP2R2A by binding.
  Evidence (PMID 19114990; Homo sapiens): The Balpha subunit interacts directly with activated T_RI. The Balpha interaction with the receptor is expected to result in enhanced protein phosphatase 2A activity
- PABIR1 (PPP2R1A-PPP2R2A-interacting phosphatase regulator 1) down-regulates the activity of PPP2R2A by binding.
  Evidence (PMID 27588481; Homo sapiens, HEK-293 cell): We demonstrate that the highly conserved protein in mammals, designated FAM122A, directly interacts with PP2A-Aα and B55α rather than B56α subunits, and inhibits the phosphatase activity of PP2A-Aα/B55α/Cα complex.